mir430a-5 (ZFIN:ZDB-MIRNAG-050608-6)
Organism: Danio rerio
Type: Gene Ontology causal activity model

Annotated activities:
- dre-mir-430a-5 has mRNA 3'-UTR binding [genetic interaction: PMID 17761850]
- dre-mir-430a-5 acts causally upstream of or within brain development [genetic interaction: PMID 15774722]
- dre-mir-430a-5 acts causally upstream of or within regulation of mRNA stability [genetic interaction: PMID 16484454]
- dre-mir-430a-5 acts causally upstream of or within miRNA-mediated post-transcriptional gene silencing [genetic interaction: PMID 15774722]
- dre-mir-430a-5 acts causally upstream of or within miRNA-mediated gene silencing by mRNA destabilization [genetic interaction: PMID 16484454]
Other statements:
- dre-mir-430a-5 has no recorded location [no data found: GO_REF:0000015]